MNXR150205: R08264

Reaction: formaldehyde (MNXM1364673) + Oxidized flavoprotein (MNXM729105) + norcodeine (MNXM8946) + H2O (WATER) = Reduced flavoprotein (MNXM728241) + codeine (MNXM729654) + O2 (MNXM735438)
Not balanced or not checked.
Compounds:
- formaldehyde (MNXM1364673; chebi:16842), CH2O, charge 0, SMILES [H]C([H])=O
- Oxidized flavoprotein (MNXM729105; seedM:cpd12264)
- norcodeine (MNXM8946; chebi:80579), C17H19NO3, charge 0, SMILES COC1=CC=C2C[C@H]3NCC[C@]45C2=C1O[C@H]4[C@@H](O)C=C[C@@H]35
- H2O (WATER; mnx:WATER), H2O, charge 0, SMILES [H]O[H]
- Reduced flavoprotein (MNXM728241; seedM:cpd12238)
- codeine (MNXM729654; chebi:57871), C18H22NO3, charge 1, SMILES COC1=CC=C2C[C@@H]3[C@@H]4C=C[C@H](O)[C@@H]5OC1=C2[C@]45CC[NH+]3C
- O2 (MNXM735438; chebi:15379), O2, charge 0, SMILES O=O
EC numbers: 1.14.14.1 (unspecific monooxygenase)

The same reaction in each source database:
- ModelSEED rxn12031 (R08264): O2 + Codeine + Reduced flavoprotein = H2O + Formaldehyde + Oxidized flavoprotein + Norcodeine
